(4R)-4-phosphodecanoyl-CoA = (2E)-decenoyl-CoA + phosphate
Rhea reaction RHEA:88287

Left side:
- (4R)-4-phosphodecanoyl-CoA [(4R)-phosphodecanoyl-CoA(4−)]: CHEBI:747823; formula C31H49N7O21P4S, charge -6
Right side:
- (2E)-decenoyl-CoA [trans-dec-2-enoyl-CoA(4−)]: CHEBI:61406; formula C31H48N7O17P3S, charge -4; SMILES CCCCCCC/C=C/C(=O)SCCNC(=O)CCNC(=O)[C@H](O)C(C)(C)COP(=O)([O-])OP(=O)([O-])OC[C@H]1O[C@@H](n2cnc3c(N)ncnc32)[C@H](O)[C@@H]1OP(=O)([O-])[O-]
- phosphate [hydrogenphosphate]: CHEBI:43474; formula HO4P, charge -2; SMILES O=P([O-])([O-])O
Status: approved, chemically balanced.

Literature: PMID:39174697
